hsa-miR-4296
Homo sapiens, miRTarBase

Content: experimentally tested microRNA to target interactions; genes are those of the organism named

Weak evidence from HITS-CLIP, PMID 19536157 (7):
CPT1A, NT5C, POLL, PXDC1, SCRT1, SDK2, TMPRSS6

Weak evidence from HITS-CLIP, PMID 23313552 (1):
ZNF529

Weak evidence from HITS-CLIP, PMID 23824327 (11):
ARHGAP18, DARS2, DNAL1, KLHL12, RABGEF1, SIN3A, SYNGAP1, TMEM50A, UBE2D4, ZNF581, ZNF878

Weak evidence from HITS-CLIP, PMID 24906430 (1):
- SATB1 (SATB homeobox 1)

Weak evidence from HITS-CLIP, PMID 27418678 (2):
AMPD3, ANO8

Weak evidence from HITS-CLIP, PMID 28735896 (1):
- AMFR (autocrine motility factor receptor)

Weak evidence from PAR-CLIP, HITS-CLIP, PMID 21572407 (1):
- NLRP9 (NLR family pyrin domain containing 9)

Weak evidence from PAR-CLIP, PMID 20371350 (5):
ID4, RNF4, DNAJC24, SMAD5, POLDIP2

Weak evidence from PAR-CLIP, PMID 21572407 (3):
- ARSJ (arylsulfatase family member J)
- RIMOC1 (RAB7A interacting MON1-CCZ1 complex subunit 1)
- VMA21 (vacuolar ATPase assembly factor VMA21)

Weak evidence from PAR-CLIP, PMID 22012620 (2):
- FADS6 (fatty acid desaturase 6)
- MCFD2 (multiple coagulation factor deficiency 2, ER cargo receptor complex subunit)

Weak evidence from PAR-CLIP, PMID 23446348 (5):
WSB1, ORAI2, FXYD5, ZNF703, RTL8A

Weak evidence from PAR-CLIP, PMID 23592263 (10):
- SESN2 (sestrin 2)
- POTEM (POTE ankyrin domain family member M)
- SHMT2 (serine hydroxymethyltransferase 2)
- NEK7 (NIMA related kinase 7)
- WDR81 (WD repeat domain 81)
- PLIN3 (perilipin 3)
- POTEG (POTE ankyrin domain family member G)
- KCNK3 (potassium two pore domain channel subfamily K member 3)
- SLC9A1 (solute carrier family 9 member A1)
- FLVCR1 (FLVCR choline and heme transporter 1)

Weak evidence from PAR-CLIP, PMID 26701625 (12):
ADM2 ARHGDIA CAPNS1 CDKN1A FSCN1 HNRNPU INAFM1 MLF2 NUMBL PTPRJ SIAH2 TRMT5

Weak evidence from PAR-CLIP, PMID 27292025 (4):
RAB5C, REEP4, SKI, SLC12A7
